MNXR201525: reaction in the MetaNetX namespace

Reaction: dopamine (MNXM205) [side 1] + Na(+) (MNXM27) [side 1] + chloride (MNXM735978) [side 1] = dopamine (MNXM205) [side 2] + Na(+) (MNXM27) [side 2] + chloride (MNXM735978) [side 2]
Mass and charge balanced. Transport between compartments.
Compounds:
- dopamine (MNXM205; chebi:59905), C8H12NO2, charge 1, SMILES [NH3+]CCC1=CC=C(O)C(O)=C1
- Na(+) (MNXM27; chebi:29101), Na, charge 1, SMILES [Na+]
- chloride (MNXM735978; chebi:17996), Cl, charge -1, SMILES [Cl-]

The same reaction in each source database:
- Rhea 70919: dopamine(out) + chloride(out) + Na(+)(out) = dopamine(in) + chloride(in) + Na(+)(in)
